Curated chemical-gene interactions, Comparative Toxicogenomics Database
Organism: Capra hircus

The compound results in increased activity of protein:
- ABCG2 (PMID 24389113)

The compound results in increased expression of mRNA:
- ABCG2 (PMID 24389113)

Interactions in context:
- 2-methyl-2H-pyrazole-3-carboxylic acid (2-methyl-4-o-tolylazophenyl)amide inhibits the reaction [the compound promotes the reaction [ABCG2 protein results in increased transport of bisbenzimide ethoxide trihydrochloride]] (PMID 24389113)
- 2-methyl-2H-pyrazole-3-carboxylic acid (2-methyl-4-o-tolylazophenyl)amide inhibits the reaction [the compound results in increased activity of ABCG2 protein] (PMID 24389113)
- 2-methyl-2H-pyrazole-3-carboxylic acid (2-methyl-4-o-tolylazophenyl)amide inhibits the reaction [the compound results in increased expression of ABCG2 mRNA] (PMID 24389113)
- 3-(6-isobutyl-9-methoxy-1,4-dioxo-1,2,3,4,6,7,12,12a-octahydropyrazino(1',2'-1,6)pyrido(3,4-b)indol-3-yl)propionic acid tert-butyl ester inhibits the reaction [the compound promotes the reaction [ABCG2 protein results in increased transport of bisbenzimide ethoxide trihydrochloride]] (PMID 24389113)
- 3-(6-isobutyl-9-methoxy-1,4-dioxo-1,2,3,4,6,7,12,12a-octahydropyrazino(1',2'-1,6)pyrido(3,4-b)indol-3-yl)propionic acid tert-butyl ester inhibits the reaction [the compound results in increased activity of ABCG2 protein] (PMID 24389113)
- salicylamide inhibits the reaction [the compound promotes the reaction [ABCG2 protein results in increased transport of bisbenzimide ethoxide trihydrochloride]] (PMID 24389113)
- salicylamide inhibits the reaction [the compound results in increased activity of ABCG2 protein] (PMID 24389113)
- salicylamide inhibits the reaction [the compound results in increased expression of ABCG2 mRNA] (PMID 24389113)
- the compound promotes the reaction [ABCG2 protein results in increased transport of bisbenzimide ethoxide trihydrochloride] (PMID 24389113)

Effects on cell and tissue processes:
- 2-methyl-2H-pyrazole-3-carboxylic acid (2-methyl-4-o-tolylazophenyl)amide inhibits the reaction [the compound promotes the reaction [ABCG2 protein affects positive regulation of transport]], in Madin Darby Canine Kidney Cells (PMID 24389113)
- 3-(6-isobutyl-9-methoxy-1,4-dioxo-1,2,3,4,6,7,12,12a-octahydropyrazino(1',2'-1,6)pyrido(3,4-b)indol-3-yl)propionic acid tert-butyl ester inhibits the reaction [the compound promotes the reaction [ABCG2 protein affects positive regulation of transport]], in Madin Darby Canine Kidney Cells (PMID 24389113)
- salicylamide inhibits the reaction [the compound promotes the reaction [ABCG2 protein affects positive regulation of transport]], in Madin Darby Canine Kidney Cells (PMID 24389113)
- the compound promotes the reaction [ABCG2 protein affects positive regulation of transport], in Madin Darby Canine Kidney Cells (PMID 24389113)

Compound: Tetrachlorodibenzodioxin (MeSH D013749)
